(4Z,7Z,10Z,13Z)-hexadecatetraenoyl-CoA + oxidized [electron-transfer flavoprotein] + H(+) = (2E,4Z,7Z,10Z,13Z)-hexadecapentaenoyl-CoA + reduced [electron-transfer flavoprotein]
Rhea reaction RHEA:85123

Left side:
- (4Z,7Z,10Z,13Z)-hexadecatetraenoyl-CoA [(4Z,7Z,10Z,13Z)-hexadecatetraenoyl-CoA(4−)]: CHEBI:233765; formula C37H54N7O17P3S, charge -4; SMILES CC/C=C\C/C=C\C/C=C\C/C=C\CCC(=O)SCCNC(=O)CCNC(=O)[C@H](O)C(C)(C)COP(=O)([O-])OP(=O)([O-])OC[C@H]1O[C@@H](n2cnc3c(N)ncnc32)[C@H](O)[C@@H]1OP(=O)([O-])[O-]
- oxidized [electron-transfer flavoprotein]: GENERIC:10685; reactive part FAD (CHEBI:57692)
- H(+) [hydron]: CHEBI:15378; formula H, charge 1; SMILES [H+]
Right side:
- (2E,4Z,7Z,10Z,13Z)-hexadecapentaenoyl-CoA [(2E,4Z,7Z,10Z,13Z)-hexadecapentaenoyl-CoA(4−)]: CHEBI:233790; formula C37H52N7O17P3S, charge -4; SMILES CC/C=C\C/C=C\C/C=C\C/C=C\C=C\C(=O)SCCNC(=O)CCNC(=O)[C@H](O)C(C)(C)COP(=O)([O-])OP(=O)([O-])OC[C@H]1O[C@@H](n2cnc3c(N)ncnc32)[C@H](O)[C@@H]1OP(=O)([O-])[O-]
- reduced [electron-transfer flavoprotein]: GENERIC:10686; reactive part FADH2 (CHEBI:58307)
Reaction SMILES (left to right): CC/C=C\C/C=C\C/C=C\C/C=C\CCC(=O)SCCNC(=O)CCNC(=O)[C@H](O)C(C)(C)COP(=O)([O-])OP(=O)([O-])OC[C@H]1O[C@@H](N2C=NC3=C2N=CN=C3N)[C@H](O)[C@@H]1OP(=O)([O-])[O-].CC1=CC2=C(C=C1C)N(C[C@H](O)[C@H](O)[C@H](O)COP(=O)([O-])OP(=O)([O-])OC[C@H]1O[C@@H](N3C=NC4=C3N=CN=C4N)[C@H](O)[C@@H]1O)C1=NC(=O)[N-]C(=O)C1=N2.[H+]>>CC/C=C\C/C=C\C/C=C\C/C=C\C=C\C(=O)SCCNC(=O)CCNC(=O)[C@H](O)C(C)(C)COP(=O)([O-])OP(=O)([O-])OC[C@H]1O[C@@H](N2C=NC3=C2N=CN=C3N)[C@H](O)[C@@H]1OP(=O)([O-])[O-].CC1=CC2=C(C=C1C)N(C[C@H](O)[C@H](O)[C@H](O)COP(=O)([O-])OP(=O)([O-])OC[C@H]1O[C@@H](N3C=NC4=C3N=CN=C4N)[C@H](O)[C@@H]1O)C1=C(N2)C(=O)NC(=O)N1
Status: preliminary, chemically balanced.
Gene Ontology function: GO:0004466 long-chain fatty acyl-CoA dehydrogenase activity
Comment: Inferred from experimental evidence in parent RHEA:17721.
Specific form of: a long-chain 2,3-saturated fatty acyl-CoA + oxidized [electron-transfer flavoprotein] + H(+) = a long-chain (2E)-enoyl-CoA + reduced [electron-transfer flavoprotein] (RHEA:17721)

Enzymes curated in Swiss-Prot (13 proteins, 6 organisms):
- Bos taurus (Bovine): ACADVL, Very long-chain specific acyl-CoA dehydrogenase, mitochondrial (P48818; physiological direction left-to-right; by similarity)
- Homo sapiens (Human): ACADL, Long-chain specific acyl-CoA dehydrogenase, mitochondrial (P28330; physiological direction left-to-right; curator inference; PMID:17564966); ACADVL, Very long-chain acyl-CoA dehydrogenase, mitochondrial (P49748; physiological direction left-to-right; curator inference; PMID:17564966); ACAD9, Complex I assembly factor ACAD9, mitochondrial (Q9H845; physiological direction left-to-right; curator inference; PMID:16020546, PMID:17564966)
- Macaca fascicularis (Crab-eating macaque) (Cynomolgus monkey): ACADL, Long-chain specific acyl-CoA dehydrogenase, mitochondrial (Q60HI0; physiological direction left-to-right; by similarity); ACADVL, Very long-chain specific acyl-CoA dehydrogenase, mitochondrial (Q8HXY7; physiological direction left-to-right; by similarity)
- Mus musculus (Mouse): Acadvl, Very long-chain specific acyl-CoA dehydrogenase, mitochondrial (P50544; physiological direction left-to-right; by similarity); Acadl, Long-chain specific acyl-CoA dehydrogenase, mitochondrial (P51174; physiological direction left-to-right; by similarity); Acad9, Complex I assembly factor ACAD9, mitochondrial (Q8JZN5; physiological direction left-to-right; by similarity)
- Rattus norvegicus (Rat): Acad9, Complex I assembly factor ACAD9, mitochondrial (B1WC61; physiological direction left-to-right; by similarity); Acadl, Long-chain specific acyl-CoA dehydrogenase, mitochondrial (P15650; physiological direction left-to-right; by similarity); Acadvl, Very long-chain specific acyl-CoA dehydrogenase, mitochondrial (P45953; physiological direction left-to-right; by similarity)
- Sus scrofa (Pig): ACADL, Long-chain specific acyl-CoA dehydrogenase, mitochondrial (P79274; physiological direction left-to-right; by similarity)

Literature: PMID:26474213
